Pathway figure: Invasive growth results from the coordinated action of different signaling cascades
Paper: The role of fungal G protein-coupled receptors in interspecies cell–cell communication. Giovanni Schiesaro, et al. FEMS Microbiol Rev. 2026;50(NA). PMC13308352, F4
Text mining of the figure suggests these Homo sapiens genes: CDC42, RGS2, GPR3

Caption: Invasive growth results from the coordinated action of different signaling cascades. (A) Nutrient starvation induces pseudohyphal differentiation and invasive growth in diploid cells of S. cerevisiae. This response requires multiple components of the cAMP-PKA and invasive growth MAPK pathway. (B) A. oligospora senses nematodes through multiple GPCRs and induces trap morphogenesis through coordinated action of the MAPK and cAMP-PKA pathways. Figure B was adapted from the proposed model by Kuo et al. (2024). Illustration created with BioRender.com
